MNXR168293: 16S rRNA (cytidine(1409)-2'-O)-methyltransferase

Reaction: cytidine(1409) in 16S rRNA (MNXM1090105) + S-adenosyl-L-methionine (MNXM1363767) = 2'-O-methylcytidine(1409) in 16S rRNA (MNXM1090106) + S-adenosyl-L-homocysteine (MNXM1102167)
Not balanced or not checked.
Compounds:
- cytidine(1409) in 16S rRNA (MNXM1090105; rheaG:10405)
- S-adenosyl-L-methionine (MNXM1363767; chebi:59789), C15H23N6O5S, charge 1, SMILES C[S+](CC[C@H]([NH3+])C(=O)[O-])C[C@H]1O[C@@H](N2C=NC3=C2N=CN=C3N)[C@H](O)[C@@H]1O
- 2'-O-methylcytidine(1409) in 16S rRNA (MNXM1090106; rheaG:10406)
- S-adenosyl-L-homocysteine (MNXM1102167; chebi:57856), C14H20N6O5S, charge 0, SMILES NC1=NC=NC2=C1N=CN2[C@@H]1O[C@H](CSCC[C@H]([NH3+])C(=O)[O-])[C@@H](O)[C@H]1O
EC numbers: 2.1.1.227 (16S rRNA (cytidine(1409)-2'-O)-methyltransferase)

The same reaction in each source database:
- Rhea 43204: cytidine(1409) in 16S rRNA + S-adenosyl-L-methionine = 2'-O-methylcytidine(1409) in 16S rRNA + S-adenosyl-L-homocysteine + H(+)
